CCDC40 (Homo sapiens): relations recorded in Comparative Toxicogenomics Database

CCDC40 is affected by 17beta-estradiol [PMID 31614463]; Aflatoxin B2 alpha [PMID 30157460]; N(alpha)-methyl-L-tryptophan [PMID 31054353]; benzo[a]pyrene [PMID 27901495]; bis(2-ethylhexyl) phthalate [PMID 31163220]; bisphenol A [PMID 31601247]; cisplatin [PMID 27392435]; fulvestrant [PMID 31601247]; methotrexate [PMID 24449571]; sodium arsenite [PMID 34032870]; valproic acid [PMID 29154799].